AKR1C1 (aldo-keto reductase family 1, member C1 (dihydrodiol dehydrogenase 1; 20-alpha (3-alpha)-hydroxysteroid dehydrogenase))
Signalling relations curated in SPIKE. Organism: Homo sapiens.

Upstream: NFE2L2 regulates (effect not stated) AKR1C1 by transcription regulation [Lou 2006, PMID 16478829]
Interacts with: MAPK3 (Y2H) [PMID 18624398]